Regulon: IscR regulon
Organism: Clostridium acetobutylicum ATCC 824
Source: RegPrecise 3
Regulator type: Transcription factor
Regulation mode: repressor
Size: 6 genes in 2 operons
Method: comparative genomics reconstruction; positions are relative to the first gene's start codon
Biological process: Iron-sulfur cluster biogenesis
Effector: Iron-sulfur cluster redox state
Regulator family: Rrf2
Regulator locus tag: CAC1675
Regulog: IscR - Clostridia-1

Regulated operons:
Operon iscR
  Site: ACAAAGTAGAGTATTATTGTCGGAATTAA at -41 (score 5.8)
  iscR (CAC1675): Iron-sulfur cluster assembly transcription factor IscR
Operon sufC-sufB-sufD-CAC3291-sufE
  Site: TGAATTCCGACTTAAATGGTCAAGATTAA at -58 (score 5.4)
  sufC (CAC3288): Iron-sulfur cluster assembly ATPase protein SufC
  sufB (CAC3289): Iron-sulfur cluster assembly protein SufB
  sufD (CAC3290): Iron-sulfur cluster assembly protein SufD
  CAC3291: Cysteine desulfurase (EC 2.8.1.7), SufS subfamily
  sufE (CAC3292): Putative iron-sulfur cluster assembly scaffold protein for SUF system
